Pathway figure: PI3K/Akt/mTOR signaling pathway and relevant PI3K inhibitors
Paper: Recent advances in the use of PI3K inhibitors for glioblastoma multiforme: current preclinical and clinical development. Hua-fu Zhao, et al. Mol Cancer. 2017;16:100. PMC5463420, F1

Caption: Schematic diagram of PI3K/Akt/mTOR signaling pathway and relevant PI3K inhibitors. When the growth factors bind to their corresponding RTKs, the regulatory isoform of PI3K (p85) binds to RTKs and relieves its inhibition on the catalytic isoform (p110), leading to the activation of PI3K. PI3K gives rise to the production of the lipid messenger PIP3 from PIP2, which can be reversed by the tumor suppressor PTEN. Subsequently, PIP3 binds to the PH domain of Akt and recruits Akt to the plasma membrane. PDK-1 is also recruited by PIP3 to the plasma membrane through its PH domain, and then phosphorylates Akt at Thr308. Akt is completely activated through phosphorylation at Ser473 by mTORC2 (PDK-2). PHLPP is able to dephosphorylate Akt at Ser473. Activated Akt phosphorylates a variety of downstream pathway molecules to facilitate tumor cell survival, proliferation, migration, invasion and glucose metabolism. The Akt downstream mTORC1 axis also regulates protein synthesis and cell growth. The tumor suppressor TSC1 and TSC2 are two substrates of Akt, and their phosphorylation leads to the blockade of their inhibitory effects on mTORC1. Activated mTORC1 then phosphorylates 4EBP1 and p70 S6 K, resulting in the initiation of protein translation. Activation of mTORC1 also triggers a negative feedback to suppress Akt phosphorylation. Numerous PI3K inhibitors have been developed to target PI3K/Akt/mTOR signaling. Pan-PI3K and isoform-selective PI3K inhibitors suppress the activities of p110 catalytic isoforms, while PI3K/mTOR inhibitors block the activation of both p110 and mTORC1/2
